Tetrahydrofolate interconversion in Escherichia coli O157:H7

Class: One-carbon metabolism

Member: Bifunctional protein FolD, gene folD (Z0684), UniProt Q8XCT6, EC 1.5.1.5, 3.5.4.9
  (6R)-5,10-methylene-5,6,7,8-tetrahydrofolate + NADP(+) = (6R)-5,10-methenyltetrahydrofolate + NADPH [RHEA:22812]
  (6R)-5,10-methenyltetrahydrofolate + H2O = (6R)-10-formyltetrahydrofolate + H(+) [RHEA:23700]
  Function: Catalyzes the oxidation of 5,10-methylenetetrahydrofolate to 5,10-methenyltetrahydrofolate and then the hydrolysis of 5,10-methenyltetrahydrofolate to 10-formyltetrahydrofolate.
  Evidence for the pathway: by sequence model
Member: Serine hydroxymethyltransferase, gene glyA (Z3827), UniProt Q8XA55, EC 2.1.2.1
  (6R)-5,10-methylene-5,6,7,8-tetrahydrofolate + glycine + H2O = (6S)-5,6,7,8-tetrahydrofolate + L-serine [RHEA:15481]
  Cofactors: pyridoxal 5'-phosphate
  Location: Cytoplasm
  Function: Catalyzes the reversible interconversion of serine and glycine with tetrahydrofolate (THF) serving as the one-carbon carrier. This reaction serves as the major source of one-carbon groups required for the biosynthesis of purines, thymidylate, methionine, and other important biomolecules. Also exhibits THF-independent aldolase activity toward beta-hydroxyamino acids, producing glycine and aldehydes, via a retro-aldol mechanism.
  Evidence for the pathway: by sequence model
Member: 5-formyltetrahydrofolate cyclo-ligase, gene ygfA (Z4249), UniProt P0AC29, EC 6.3.3.2
  (6S)-5-formyl-5,6,7,8-tetrahydrofolate + ATP = (6R)-5,10-methenyltetrahydrofolate + ADP + phosphate [RHEA:10488]
  Function: Involved in the removal of 5-formyltetrahydrofolate. In vitro, it is a potent inhibitor of various folate-dependent enzymes in the C1 metabolism network and in vivo it might function as a folate storage. 5-formyltetrahydrofolate is also used as an antifolate rescue agent in cancer chemotherapy. Catalyzes the irreversible ATP-dependent transformation of 5-formyltetrahydrofolate (5-CHO-THF) to form 5,10-methenyltetrahydrofolate (5,10-CH=THF). The reverse reaction is catalyzed by the serine hydroxymethyltransferase GlyA (SHMT) (By similarity).
